CMP-3-deoxy-D-manno-octulosonate biosynthesis in Burkholderia mallei (strain ATCC 23344)

Class: Nucleotide-sugar biosynthesis

Sub-pathway: CMP-3-deoxy-D-manno-octulosonate from 3-deoxy-D-manno-octulosonate and CTP
Step 1 of 1: 3-deoxy-manno-octulosonate cytidylyltransferase, gene kdsB (BMA2275), UniProt Q62HI2, EC 2.7.7.38
  3-deoxy-alpha-D-manno-oct-2-ulosonate + CTP = CMP-3-deoxy-beta-D-manno-octulosonate + diphosphate [RHEA:23448]
  Location: Cytoplasm
  Evidence for the pathway: by sequence model
